Schematic illustrating the four types of regulation exhibited by accessory proteins on heterotrimeric G-protein subunits
Accessory proteins for heterotrimeric G-proteins in the kidney. Frank Park. Front Physiol. 2015;6:219. PMC4528294, F1

Schematic illustrating the four types of regulation exhibited by accessory proteins on heterotrimeric G-protein subunits. The four main types of regulation mediated by accessory proteins are: (1) GTPase-activating proteins; (2) Guanine exchange factors; (3) Guanine nucleotide dissociation inhibitors; and (4) Gβγ-interacting proteins. Ligand activation promotes a conformational change in the heterotrimeric G-protein associated with the GPCR, which facilitates the switch from GDP to GTP-bound Gα subunits. Subsequently, this leads to the activation of downstream effector systems by Gα-GTP and unbound Gβγ. The Gα subunit has intrinsic GTPase activity to inactivate the signaling output and ultimately, reassociate with its native Gβγ partner. Alternatively, an accessory protein (Acc) functioning as a GAP can interact with Gα-GTP to accelerate the deactivation of the signaling pathway (A). Other accessory proteins can bind to the inactive form of Gα-GDP to either facilitate the activity of Gα by increasing the switch from GDP-to-GTP bound Gα subunits (known as GEFs; B) or bind one or more Gαi/o-GDP subunits to activate other non-canonical signaling pathways (known as GDI; C). The last major type of regulation by accessory proteins is a direct interaction with Gβγ in the presence or absence of the associated Gα subunit (D). As an example, an accessory protein (Acc), such as GRK2/3, can bind with Gβγ to distribute the complex to the plasma membrane and phosphorylate an active GPCR to downregulate its activity, or the physical interaction with Gβγ could disrupt the activated Gβγ-dependent signaling by the unbound dimer. It remains unclear whether accessory proteins complexed with Gβγ promote their own unique signal processing. GPCR, G-protein coupled receptor; αβγ, heterotrimeric G-protein α, β, and γ subunits; GDP, guanine dinucleotide phosphate; GTP, guanine trinucleotide phosphate; Acc, accessory protein.
